Anthranilate (cpd00093) in ModelSEED biochemistry

formula C7H6NO2, charge -1, mass 136.0; SMILES Nc1ccccc1C(=O)[O-]; InChIKey RWZYAGGXGHYGMB-UHFFFAOYSA-M

Synonyms: 2-Aminobenzoate; 2-aminobenzoate; 2-aminobenzoic acid; o-aminobenzoate; o-aminobenzoic acid; Anthranilic acid; Vitamin L1; anthranilic acid

KEGG C00108; MetaCyc ANTHRANILATE; ChEBI 16567; BiGG anth

Formed in:
- PPi + N-Adenylylanthranilate => ATP + Anthranilate (rxn00721, EC 2.7.7.55)
- O2 + Dihydroxyindole => CO2 + H+ + Anthranilate (rxn00724, EC 1.13.11.23)
- NH3 + Chorismate => H2O + Pyruvate + H+ + Anthranilate (rxn00726, EC 4.1.3.27)
- L-Glutamine + Chorismate => Pyruvate + L-Glutamate + H+ + Anthranilate (rxn00727, EC 4.1.3.27)
- H2O + L-Kynurenine => L-Alanine + H+ + Anthranilate (rxn00728, EC 3.7.1.3)
- H2O + Formylanthranilate => Formate + H+ + Anthranilate (rxn00729, EC 3.5.1.9)
- H2O + 2-Hydroxy-6-oxo-(2'-aminophenyl)-hexa-2,4-dienoate => H+ + Anthranilate + Oxopent-4-enoate (rxn03666, EC 3.7.1.-, 3.7.1.13)
- 2 H+ + o-Hydroxylaminobenzoate => H2O + Anthranilate (rxn07548, EC 1.4.-.-)
- 4-Hydroxy-2-quinolone => Anthranilate (rxn12118)
- Vasicine => Anthranilate + 1-Pyrroline (rxn12122)
- Anthranilate [outside] <=> Anthranilate [inside] (rxn12383)
- H2O + Kynurenine => L-Alanine + H+ + Anthranilate (rxn19993, EC 3.7.1.3)
- H+ + o-Hydroxylaminobenzoate + NADH-P-OR-NOP <=> H2O + Anthranilate + NAD-P-OR-NOP (rxn25193)
- 2 NADH + 2 H+ + Methyl red <=> 2 NAD + Anthranilate + p-Amino-N,N-dimethylaniline (rxn26314, EC 1.7.1.17, 1.7.1.6)
- NADPH + H+ + o-Hydroxylaminobenzoate => H2O + NADP + Anthranilate (rxn37373)
- NADH + H+ + o-Hydroxylaminobenzoate => H2O + NAD + Anthranilate (rxn37374)
- S-Adenosyl-homocysteine + O-Methyl anthranilate => S-Adenosyl-L-methionine + Anthranilate (rxn40246, EC 2.1.1.277)
- NADPH + O2 + O-aminobenzaldehyde => H2O + NADP + Anthranilate (rxn41550)
- NADH + O2 + O-aminobenzaldehyde => H2O + NAD + Anthranilate (rxn46750)
- 2-amino-2-deoxyisochorismic acid => Pyruvate + H+ + Anthranilate (rxn53945)
- H2O + N-octanoylanthranilate <=> H+ + Anthranilate + octanoate (rxn54858)
- PPi + 2-aminobenzoyl-AMP => ATP + H+ + Anthranilate (rxn56832)
Consumed in:
- NADH + O2 + 3 H+ + Anthranilate => NAD + CO2 + NH3 + Catechol (rxn00594, EC 1.14.12.1)
- NADPH + O2 + 3 H+ + Anthranilate => NADP + CO2 + NH3 + Catechol (rxn00595, EC 1.14.12.1)
- NADPH + O2 + 2 H+ + Anthranilate => NADP + NH3 + 2,3-Dihydroxybenzoate (rxn00722, EC 1.14.13.35)
- ATP + CoA + Anthranilate <=> PPi + AMP + Anthranilyl-CoA (rxn00723, EC 6.2.1.32)
- S-Adenosyl-L-methionine + Anthranilate <=> S-Adenosyl-homocysteine + H+ + N-Methylanthranilate (rxn00725, EC 2.1.1.111)
- Malonyl-CoA + Anthranilate <=> CoA + N-Malonylanthranilate (rxn00730, EC 2.3.1.113)
- H+ + Anthranilate => CO2 + Aniline (rxn00731, EC 4.1.1.24)
- Anthranilate => 2-Formaminobenzoylacetate (rxn00732)
- Anthranilate <=> Indole-3-acetaldoxime (rxn00733)
- Anthranilate + PRPP => PPi + N-5-phosphoribosyl-anthranilate (rxn00791, EC 2.4.2.18)
- O2 + Anthranilate + Tetrahydrobiopterin => H2O + Dihydrobiopterin + 3-Hydroxyanthranilate (rxn01327, EC 1.14.16.3)
- Anthranilate + Benzoyl-CoA <=> CoA + N-Benzoylanthranilate (rxn01774, EC 2.3.1.144)
- Acetyl-CoA + Anthranilate <=> CoA + N-Acetylanthranilate (rxn08034, EC 2.3.1.118)
- Pyruvate + Anthranilate => NH3 + Chorismate (rxn11283)
- H+ + Anthranilate + 3-oxodecanoyl-acp <=> H2O + CO2 + ACP + 2-heptyl-4-quinolone (rxn13841)
- O2 + Anthranilate + FADH2 => H2O + FAD + 3-Hydroxyanthranilate (rxn16359, EC 1.14.14.8)
- O2 + 3 H+ + Anthranilate + NADH-P-OR-NOP <=> CO2 + NH3 + Catechol + NAD-P-OR-NOP (rxn17066, EC 1.14.12.1)
- O2 + Anthranilate + TETRA-H-BIOPTERIN => H2O + 3-Hydroxyanthranilate + BIOPTERIN (rxn17116, EC 1.14.16.3)
- Anthranilate + UDP-GLUCOSE <=> UDP + 1-O-beta-D-Glucopyranosyl anthranilate (rxn22192, EC 2.4.1.-)
- Anthranilate => alpha-aminophenyl glyoxylate (rxn23883)
- UDP-glucose + Anthranilate <=> UDP + 1-O-beta-D-Glucopyranosyl anthranilate (rxn37097, EC 2.4.1.-)
- 2 ATP + S-Adenosyl-L-methionine + L-Phenylalanine + Anthranilate => 2 PPi + 2 AMP + S-Adenosyl-homocysteine + 2 H+ + Cyclopeptine (rxn40280, EC 6.3.2.40)
- 3 ATP + L-Tryptophan + 2 Anthranilate => H2O + 3 PPi + 3 AMP + H+ + (7S)-7-(1H-Indol-3-ylmethyl)quinazolino[3,2-d][1,4]benzodiazepine-6,9(7H,14H)-dione (rxn42162)
- 2 ATP + L-Tryptophan + Anthranilate => 2 ADP + 2 Phosphate + H+ + (R)-benzodiazepine dione (rxn44014)
- 3 ATP + L-Tryptophan + 2 Anthranilate => H2O + 3 PPi + 3 AMP + H+ + (7S)-7-(1H-Indol-3-ylmethyl)-6,7-dihydroquinazolino[3,2-a][1,4]benzodiazepine-5,13-dione (rxn44463)
- 3 ATP + L-Alanine + L-Tryptophan + Anthranilate => H2O + 3 PPi + 3 AMP + 2 H+ + ardeemin FQ (rxn44718)
- O2 + Anthranilate + Tetrahydrobiopterin <=> H2O + 7,8-Dihydrobiopterin (rxn44747, EC 1.14.16.3)
- 3 ATP + L-Alanine + L-Tryptophan + Anthranilate => H2O + 3 PPi + 3 AMP + 2 H+ + FQF (rxn45375)
- 2 ATP + S-Adenosyl-L-methionine + Anthranilate + 4-methoxy-L-phenylalanine => 2 PPi + 2 AMP + S-Adenosyl-homocysteine + 2 H+ + 4'-methoxycyclopeptin (rxn47177, EC 6.3.2.40)
- 2 ATP + S-Adenosyl-L-methionine + L-Phenylalanine + Anthranilate => 2 PPi + 2 AMP + S-Adenosyl-homocysteine + 2 H+ + (3S)-3-benzyl-4-methyl-3,4-dihydro-1H-1,4-benzodiazepine-2,5-dione (rxn47216)
- O2 + Anthranilate + FADH2 => H2O + FAD + H+ (rxn47943, EC 1.14.14.8)
- 2 ATP + S-Adenosyl-L-methionine + L-Phenylalanine + Anthranilate => 2 PPi + 2 AMP + S-Adenosyl-homocysteine + 2 H+ + cyclopeptine (rxn50341)
- ATP + Anthranilate + a holo [AntG acyl-carrier protein] <=> PPi + AMP + an anthraniloyl-[AntG acyl-carrier protein] (rxn57973)
- ATP + L-Tryptophan + Anthranilate => H2O + PPi + AMP + (R)-benzodiazepine dione (rxn58839)